XB-ART-57586: Expression of an endosome-excluded Cd63 prevents axis elongation in Xenopus.
GO-CAM causal activity model. Organism: Xenopus laevis.

Activities:
1. activity of cd63.L [mutant phenotype: PMID 33274330]
   occurs in: multivesicular body [PMID 1993697]; late endosome [PMID 1993697]
   part of: axis elongation [PMID 33274330]

Gene products: cd63.L